Possible Homo sapiens genes, matched automatically to the figure's text: C9

Caption: Pathway for the biosynthesis of GlcCer in fungi. The last three steps of GlcCer synthesis, involving sphingolipid C-9-MT, fatty acid Δ3-desaturase, and GCS1 enzymes, are shown (). The structures of C18 α-OH-Δ4,8-ceramide, C18 α-OH-Δ4,8,C-9-methyl-ceramide, and C18 α-OH-Δ4,8,C-9-methyl-glucosylceramide are shown. To our knowledge, neither the fatty acid Δ3-desaturase enzyme nor its gene has been studied in any fungus to date.
Paper: Sphingolipid C-9 Methyltransferases Are Important for Growth and Virulence but Not for Sensitivity to Antifungal Plant Defensins in Fusarium graminearum. Vellaisamy Ramamoorthy, et al. Eukaryot Cell. 2009 Feb;8(2):217-229. PMC2643601, F1
Pathway figure: Pathway for the biosynthesis of GlcCer in fungi
